A logical model

- b3365 [cell]: level 1 if b1334 = 1 and b1221 = 1; otherwise 0
   inputs: b1334 [cell] (activates), b1221 [cell] (activates)
- b3366 [cell]: level 1 if b1334 = 1 and b1221 = 1; otherwise 0
   inputs: b1334 [cell] (activates), b1221 [cell] (activates)
- b3367 [cell]: level 1 if b1334 = 1 and b1221 = 1; otherwise 0
   inputs: b1334 [cell] (activates), b1221 [cell] (activates)
- b3368 [cell]: level 1 if b1334 = 1 or b1221 = 1; otherwise 0
   inputs: b1334 [cell] (activates), b1221 [cell] (activates)
- b3405 [cell]: level 1 if high_osmolarity = 1; otherwise 0
   inputs: high_osmolarity [env] (activates)
- b3415 [cell]: level 1 if not (b3438 = 1) and CRP_GLCN = 1; otherwise 0
   inputs: b3438 [cell] (activates), CRP_GLCN [cell] (activates)
- b3416 [cell]: level 1 if b3418 = 1; otherwise 0
   inputs: b3418 [cell] (activates)
- b3417 [cell]: level 1 if b3418 = 1; otherwise 0
   inputs: b3418 [cell] (activates)
- b3418 [cell]: level 1 if M_malt_b = 1 or M_malttr_b = 1 or M_maltttr_b = 1 or M_malthx_b = 1 or M_maltpt_b = 1; otherwise 0
   inputs: M_malthx_b [b] (activates), M_malttr_b [b] (activates), M_maltttr_b [b] (activates), M_malt_b [b] (activates), M_maltpt_b [b] (activates)
- b3423 [cell]: level 1 if not (M_glyc_b = 1); otherwise 0
   inputs: M_glyc_b [b] (activates)
- b3425 [cell]: level 1 if b3357 = 1; otherwise 0
   inputs: b3357 [cell] (activates)
- b3426 [cell]: level 1 if CRP_noMAL = 1 and not (b4401 = 1 or b3423 = 1); otherwise 0
   inputs: b3423 [cell] (activates), CRP_noMAL [cell] (activates), b4401 [cell] (activates)
- b3428 [cell]: level 1 if b3357 = 1; otherwise 0
   inputs: b3357 [cell] (activates)
- b3437 [cell]: level 1 if not (b3438 = 1) and CRP_GLCN = 1; otherwise 0
   inputs: b3438 [cell] (activates), CRP_GLCN [cell] (activates)
- b3438 [cell]: level 1 if not (M_glcn_b = 1); otherwise 0
   inputs: M_glcn_b [b] (activates)
- b3450 [cell]: level 1 if b3357 = 1 or b0399 = 1; otherwise 0
   inputs: b0399 [cell] (activates), b3357 [cell] (activates)
- b3451 [cell]: level 1 if b3357 = 1 or b0399 = 1; otherwise 0
   inputs: b0399 [cell] (activates), b3357 [cell] (activates)
- b3452 [cell]: level 1 if b3357 = 1 or b0399 = 1; otherwise 0
   inputs: b0399 [cell] (activates), b3357 [cell] (activates)
- b3453 [cell]: level 1 if b3357 = 1 or b0399 = 1; otherwise 0
   inputs: b0399 [cell] (activates), b3357 [cell] (activates)
- b3454 [cell]: level 1 if not (M_leu__L_b = 1) or b0889 = 1; otherwise 0
   inputs: M_leu__L_b [b] (activates), b0889 [cell] (activates)
- b3455 [cell]: level 1 if not (M_leu__L_b = 1) or b0889 = 1; otherwise 0
   inputs: M_leu__L_b [b] (activates), b0889 [cell] (activates)
- b3456 [cell]: level 1 if not (M_leu__L_b = 1) or b0889 = 1; otherwise 0
   inputs: M_leu__L_b [b] (activates), b0889 [cell] (activates)
- b3457 [cell]: level 1 if not (M_leu__L_b = 1) or b0889 = 1; otherwise 0
   inputs: M_leu__L_b [b] (activates), b0889 [cell] (activates)
- b3458 [cell]: level 1 if not (M_leu__L_b = 1) or b0889 = 1; otherwise 0
   inputs: M_leu__L_b [b] (activates), b0889 [cell] (activates)
- b3460 [cell]: level 1 if not (M_leu__L_b = 1) or b0889 = 1; otherwise 0
   inputs: M_leu__L_b [b] (activates), b0889 [cell] (activates)
- b3500 [cell]: level 1 if b3961 = 1 or b2741 = 1; otherwise 0
   inputs: b3961 [cell] (activates), b2741 [cell] (activates)
- b3517 [cell]: level 1 if not (R_BIOMASS_Ecoli = 2) and not (b3357 = 1) or pH = 0; otherwise 0
   inputs: R_BIOMASS_Ecoli [b] (activates), b3357 [cell] (activates), pH [env] (activates)
- b3519 [cell]: level 1 if b2741 = 1; otherwise 0
   inputs: b2741 [cell] (activates)
- b3526 [cell]: level 1 if not (b1827 = 1); otherwise 0
   inputs: b1827 [cell] (activates)
- b3528 [cell]: level 1 if CRP_noMAN = 1 and not (b4401 = 1) and b4124 = 1 and b3202 = 1; otherwise 0
   inputs: CRP_noMAN [cell] (activates), b4124 [cell] (activates), b3202 [cell] (activates), b4401 [cell] (activates)
- b3564 [cell]: level 1 if b3569 = 1 and b3357 = 1 or b3569 = 1; otherwise 0
   inputs: b3357 [cell] (activates), b3569 [cell] (activates)
- b3565 [cell]: level 1 if b3569 = 1 and b3357 = 1 or b3569 = 1; otherwise 0
   inputs: b3357 [cell] (activates), b3569 [cell] (activates)
- b3566 [cell]: level 1 if b3569 = 1 and b3357 = 1 or b3569 = 1; otherwise 0
   inputs: b3357 [cell] (activates), b3569 [cell] (activates)
- b3567 [cell]: level 1 if b3569 = 1 and b3357 = 1 or b3569 = 1; otherwise 0
   inputs: b3357 [cell] (activates), b3569 [cell] (activates)
- b3568 [cell]: level 1 if b3569 = 1 and b3357 = 1 or b3569 = 1; otherwise 0
   inputs: b3357 [cell] (activates), b3569 [cell] (activates)
- b3569 [cell]: level 1 if M_xyl__D_b = 1; otherwise 0
   inputs: M_xyl__D_b [b] (activates)
- b3572 [cell]: level 1 if not (M_ala__L_b = 1 or M_leu__L_b = 1); otherwise 0
   inputs: M_ala__L_b [b] (activates), M_leu__L_b [b] (activates)
- b3574 [cell]: level 1 if not (M_fuc__L_b = 1); otherwise 0
   inputs: M_fuc__L_b [b] (activates)
- b3575 [cell]: level 1 if not (b3574 = 1) and b3357 = 1; otherwise 0
   inputs: b3574 [cell] (activates), b3357 [cell] (activates)
- b3579 [cell]: level 1 if b3357 = 1 or b3574 = 1; otherwise 0
   inputs: b3574 [cell] (activates), b3357 [cell] (activates)
- b3581 [cell]: level 1 if not (b3574 = 1); otherwise 0
   inputs: b3574 [cell] (activates)
- b3583 [cell]: level 1 if not (b3574 = 1); otherwise 0
   inputs: b3574 [cell] (activates)
- b3588 [cell]: level 1 if b2741 = 1 and b3357 = 1; otherwise 0
   inputs: b3357 [cell] (activates), b2741 [cell] (activates)
- b3599 [cell]: level 1 if not (b3601 = 1); otherwise 0
   inputs: b3601 [cell] (activates)
- b3600 [cell]: level 1 if not (b3601 = 1); otherwise 0
   inputs: b3601 [cell] (activates)
- b3601 [cell]: level 1 if not (M_mnl_b = 1); otherwise 0
   inputs: M_mnl_b [b] (activates)
- b3603 [cell]: level 1 if not (b4401 = 1); otherwise 0
   inputs: b4401 [cell] (activates)
- b3605 [cell]: level 1 if M_lac__L_b = 1 and M_o2_b = 1; otherwise 0
   inputs: M_o2_b [b] (activates), M_lac__L_b [b] (activates)
- b3607 [cell]: level 1 if b1275 = 1; otherwise 0
   inputs: b1275 [cell] (activates)
- b3616 [cell]: level 1 if not (b0889 = 1) and M_leu__L_b = 1; otherwise 0
   inputs: M_leu__L_b [b] (activates), b0889 [cell] (activates)
- b3617 [cell]: level 1 if not (b0889 = 1) and M_leu__L_b = 1; otherwise 0
   inputs: M_leu__L_b [b] (activates), b0889 [cell] (activates)
- b3642 [cell]: level 1 if not (M_ura_b = 1 or M_gua_b = 1); otherwise 0
   inputs: M_gua_b [b] (activates), M_ura_b [b] (activates)
- b3653 [cell]: level 1 if M_asp__L_b = 1; otherwise 0
   inputs: M_asp__L_b [b] (activates)
- b3666 [cell]: level 1 if b3357 = 1 or b3669 = 1; otherwise 0
   inputs: b3669 [cell] (activates), b3357 [cell] (activates)
- b3668 [cell]: level 1 if M_g6p_b = 1; otherwise 0
   inputs: M_g6p_b [b] (activates)
- b3669 [cell]: level 1 if b3668 = 1; otherwise 0
   inputs: b3668 [cell] (activates)
- b3670 [cell]: level 1 if not (M_leu__L_b = 1 or M_val__L_b = 1) and b3357 = 1; otherwise 0
   inputs: b3357 [cell] (activates), M_leu__L_b [b] (activates), M_val__L_b [b] (activates)
- b3671 [cell]: level 1 if not (M_leu__L_b = 1 or M_val__L_b = 1) and b3357 = 1; otherwise 0
   inputs: b3357 [cell] (activates), M_leu__L_b [b] (activates), M_val__L_b [b] (activates)
- b3691 [cell]: level 1 if M_galctn__D_b = 1; otherwise 0
   inputs: M_galctn__D_b [b] (activates)
- b3692 [cell]: level 1 if M_galctn__D_b = 1; otherwise 0
   inputs: M_galctn__D_b [b] (activates)
- b3693 [cell]: level 1 if M_galctn__D_b = 1; otherwise 0
   inputs: M_galctn__D_b [b] (activates)
- b3708 [cell]: level 1 if b3357 = 1 and (M_trp__L_b = 1 or M_cys__L_b = 1); otherwise 0
   inputs: M_trp__L_b [b] (activates), M_cys__L_b [b] (activates), b3357 [cell] (activates)
- b3709 [cell]: level 1 if b3357 = 1 and M_trp__L_b = 1; otherwise 0
   inputs: M_trp__L_b [b] (activates), b3357 [cell] (activates)
- b3725 [cell]: level 1 if b0399 = 1; otherwise 0
   inputs: b0399 [cell] (activates)
- b3726 [cell]: level 1 if b0399 = 1; otherwise 0
   inputs: b0399 [cell] (activates)
- b3727 [cell]: level 1 if b0399 = 1; otherwise 0
   inputs: b0399 [cell] (activates)
- b3728 [cell]: level 1 if b0399 = 1; otherwise 0
   inputs: b0399 [cell] (activates)
- b3730 [cell]: level 1 if b0676 = 1; otherwise 0
   inputs: b0676 [cell] (activates)
- b3743 [cell]: level 1 if not (M_asn__L_b = 1) and NRI_hi = 1; otherwise 0
   inputs: M_asn__L_b [b] (activates), NRI_hi [cell] (activates)
- b3744 [cell]: level 1 if not (M_asn__L_b = 1) and b3743 = 1; otherwise 0
   inputs: b3743 [cell] (activates), M_asn__L_b [b] (activates)
- b3748 [cell]: level 1 if CRP_noXYL = 1 and not (b3753 = 1); otherwise 0
   inputs: b3753 [cell] (activates), CRP_noXYL [cell] (activates)
- b3749 [cell]: level 1 if CRP_noXYL = 1 and not (b3753 = 1); otherwise 0
   inputs: b3753 [cell] (activates), CRP_noXYL [cell] (activates)
- b3750 [cell]: level 1 if CRP_noXYL = 1 and not (b3753 = 1); otherwise 0
   inputs: b3753 [cell] (activates), CRP_noXYL [cell] (activates)
- b3751 [cell]: level 1 if CRP_noXYL = 1 and not (b3753 = 1); otherwise 0
   inputs: b3753 [cell] (activates), CRP_noXYL [cell] (activates)
- b3752 [cell]: level 1 if CRP_noXYL = 1 and not (b3753 = 1); otherwise 0
   inputs: b3753 [cell] (activates), CRP_noXYL [cell] (activates)
- b3753 [cell]: level 1 if not (M_rib__D_b = 1); otherwise 0
   inputs: M_rib__D_b [b] (activates)
- b3767 [cell]: level 1 if not (M_leu__L_b = 1 or M_ile__L_b = 1 or M_val__L_b = 1) and b0889 = 1; otherwise 0
   inputs: M_val__L_b [b] (activates), b0889 [cell] (activates), M_leu__L_b [b] (activates), M_ile__L_b [b] (activates)
- b3768 [cell]: level 1 if not (M_leu__L_b = 1 or M_ile__L_b = 1 or M_val__L_b = 1) and b0889 = 1; otherwise 0
   inputs: M_val__L_b [b] (activates), b0889 [cell] (activates), M_leu__L_b [b] (activates), M_ile__L_b [b] (activates)
- b3769 [cell]: level 1 if not (M_leu__L_b = 1 or M_ile__L_b = 1 or M_val__L_b = 1) and b0889 = 1; otherwise 0
   inputs: M_val__L_b [b] (activates), b0889 [cell] (activates), M_leu__L_b [b] (activates), M_ile__L_b [b] (activates)
- b3773 [cell]: level 1 if not (M_val__L_b = 1); otherwise 0
   inputs: M_val__L_b [b] (activates)
- b3774 [cell]: level 1 if b3773 = 1; otherwise 0
   inputs: b3773 [cell] (activates)
- b3806 [cell]: level 1 if not (b3357 = 1); otherwise 0
   inputs: b3357 [cell] (activates)
- b3828 [cell]: level 1 if not (M_met__L_b = 1); otherwise 0
   inputs: M_met__L_b [b] (activates)
- b3829 [cell]: level 1 if not (b3938 = 1) and b3828 = 1; otherwise 0
   inputs: b3938 [cell] (activates), b3828 [cell] (activates)
- b3831 [cell]: level 1 if not (b3934 = 1) or b3357 = 1; otherwise 0
   inputs: b3934 [cell] (activates), b3357 [cell] (activates)
- b3845 [cell]: level 1 if not (FadR2 = 1) or not (b4401 = 1); otherwise 0
   inputs: b4401 [cell] (activates), FadR2 [cell] (activates)
- b3846 [cell]: level 1 if not (FadR2 = 1) or not (b4401 = 1); otherwise 0
   inputs: b4401 [cell] (activates), FadR2 [cell] (activates)
- b3868 [cell]: level 1 if not (M_nh4_b = 2); otherwise 0
   inputs: M_nh4_b [b] (activates)
- b3870 [cell]: level 1 if b3357 = 1 and b3202 = 1; otherwise 0
   inputs: b3202 [cell] (activates), b3357 [cell] (activates)
- b3892 [cell]: level 1 if M_o2_b = 1 or not (M_o2_b = 1) and M_no3_b = 1; otherwise 0
   inputs: M_no3_b [b] (activates), M_o2_b [b] (activates)
- b3893 [cell]: level 1 if M_o2_b = 1 or not (M_o2_b = 1) and M_no3_b = 1; otherwise 0
   inputs: M_no3_b [b] (activates), M_o2_b [b] (activates)
- b3894 [cell]: level 1 if M_o2_b = 1 or not (M_o2_b = 1) and M_no3_b = 1; otherwise 0
   inputs: M_no3_b [b] (activates), M_o2_b [b] (activates)
- b3902 [cell]: level 1 if b3905 = 1 or b3905 = 1 and b3357 = 1; otherwise 0
   inputs: b3905 [cell] (activates), b3357 [cell] (activates)
- b3903 [cell]: level 1 if b3905 = 1 or b3905 = 1 and b3357 = 1; otherwise 0
   inputs: b3905 [cell] (activates), b3357 [cell] (activates)
- b3904 [cell]: level 1 if b3905 = 1 or b3905 = 1 and b3357 = 1; otherwise 0
   inputs: b3905 [cell] (activates), b3357 [cell] (activates)
- b3905 [cell]: level 1 if b3906 = 1; otherwise 0
   inputs: b3906 [cell] (activates)
- b3906 [cell]: level 1 if M_rmn_b = 1; otherwise 0
   inputs: M_rmn_b [b] (activates)
- b3907 [cell]: level 1 if b3905 = 1 or b3905 = 1 and b3357 = 1; otherwise 0
   inputs: b3905 [cell] (activates), b3357 [cell] (activates)
- b3908 [cell]: level 1 if not (b4401 = 1 or b0683 = 1) or b1531 = 1 or b4396 = 1 or b4062 = 1; otherwise 0
   inputs: b4062 [cell] (activates), b4401 [cell] (activates), b0683 [cell] (activates), b4396 [cell] (activates), b1531 [cell] (activates)
- b3909 [cell]: level 1 if not (b1827 = 1); otherwise 0
   inputs: b1827 [cell] (activates)
- b3912 [cell]: level 1 if Stress = 1; otherwise 0
   inputs: Stress [env] (activates)
- b3917 [cell]: level 1 if b1275 = 1; otherwise 0
   inputs: b1275 [cell] (activates)
- b3926 [cell]: level 1 if CRP_noMAL = 1 and not (b3423 = 1); otherwise 0
   inputs: b3423 [cell] (activates), CRP_noMAL [cell] (activates)
- b3934 [cell]: level 1 if M_cytd_b = 1; otherwise 0
   inputs: M_cytd_b [b] (activates)
- b3938 [cell]: level 1 if M_met__L_b = 1; otherwise 0
   inputs: M_met__L_b [b] (activates)
- b3939 [cell]: level 1 if not (b3938 = 1); otherwise 0
   inputs: b3938 [cell] (activates)
- b3940 [cell]: level 1 if not (b3938 = 1); otherwise 0
   inputs: b3938 [cell] (activates)
- b3942 [cell]: level 1 if R_BIOMASS_Ecoli = 2 and b3961 = 1 and b2741 = 1; otherwise 0
   inputs: b3961 [cell] (activates), R_BIOMASS_Ecoli [b] (activates), b2741 [cell] (activates)
- b3951 [cell]: level 1 if b4401 = 1 or b1334 = 1; otherwise 0
   inputs: b1334 [cell] (activates), b4401 [cell] (activates)
- b3952 [cell]: level 1 if b4401 = 1 or b1334 = 1; otherwise 0
   inputs: b1334 [cell] (activates), b4401 [cell] (activates)
- b3957 [cell]: level 1 if not (b3237 = 1); otherwise 0
   inputs: b3237 [cell] (activates)
- b3958 [cell]: level 1 if not (b3237 = 1); otherwise 0
   inputs: b3237 [cell] (activates)
- b3959 [cell]: level 1 if not (b3237 = 1); otherwise 0
   inputs: b3237 [cell] (activates)
- b3960 [cell]: level 1 if not (b3237 = 1); otherwise 0
   inputs: b3237 [cell] (activates)
- b3961 [cell]: level 1 if M_h2o2_b = 1; otherwise 0
   inputs: M_h2o2_b [cell] (activates)
- b3973 [cell]: level 1 if M_btn_b = 1; otherwise 0
   inputs: M_btn_b [cell] (activates)
- b4005 [cell]: level 1 if not (b1658 = 1); otherwise 0
   inputs: b1658 [cell] (activates)
- b4013 [cell]: level 1 if not (b3938 = 1) or b3828 = 1; otherwise 0
   inputs: b3938 [cell] (activates), b3828 [cell] (activates)
- b4014 [cell]: level 1 if not (b4018 = 1) and (not (b4401 = 1) or not (b0080 = 1)); otherwise 0
   inputs: b0080 [cell] (activates), b4018 [cell] (activates), b4401 [cell] (activates)
- b4015 [cell]: level 1 if not (b4018 = 1) and (not (b4401 = 1) or not (b0080 = 1)); otherwise 0
   inputs: b0080 [cell] (activates), b4018 [cell] (activates), b4401 [cell] (activates)
- b4018 [cell]: level 1 if b1187 = 1; otherwise 0
   inputs: b1187 [cell] (activates)
- b4019 [cell]: level 1 if b3828 = 1; otherwise 0
   inputs: b3828 [cell] (activates)
- b4024 [cell]: level 1 if not (M_lys__L_b = 1); otherwise 0
   inputs: M_lys__L_b [b] (activates)
- b4031 [cell]: level 1 if b3569 = 1; otherwise 0
   inputs: b3569 [cell] (activates)
- b4032 [cell]: level 1 if b3418 = 1 and b3357 = 1 or b3418 = 1; otherwise 0
   inputs: b3357 [cell] (activates), b3418 [cell] (activates)
- b4033 [cell]: level 1 if b3418 = 1 and b3357 = 1 or b3418 = 1; otherwise 0
   inputs: b3357 [cell] (activates), b3418 [cell] (activates)
- b4034 [cell]: level 1 if b3418 = 1 and b3357 = 1 or b3418 = 1; otherwise 0
   inputs: b3357 [cell] (activates), b3418 [cell] (activates)
- b4035 [cell]: level 1 if b3418 = 1 and b3357 = 1 or b3418 = 1; otherwise 0
   inputs: b3357 [cell] (activates), b3418 [cell] (activates)
- b4036 [cell]: level 1 if b3418 = 1 and b3357 = 1 or b3418 = 1; otherwise 0
   inputs: b3357 [cell] (activates), b3418 [cell] (activates)
- b4039 [cell]: level 1 if not (b1334 = 1) and b3357 = 1; otherwise 0
   inputs: b1334 [cell] (activates), b3357 [cell] (activates)
- b4040 [cell]: level 1 if not (b1334 = 1) and b3357 = 1; otherwise 0
   inputs: b1334 [cell] (activates), b3357 [cell] (activates)
- b4054 [cell]: level 1 if not ((M_phe__L_b = 1 or M_phe__L_b = 2 or M_tyr__L_b = 1) and b1323 = 1); otherwise 0
   inputs: b1323 [cell] (activates), M_tyr__L_b [b] (activates), M_phe__L_b [b] (activates)
- b4062 [cell]: level 1 if b4063 = 1; otherwise 0
   inputs: b4063 [cell] (activates)
- b4063 [cell]: level 1 if M_h2o2_b = 1 or Oxidative_Stress = 1; otherwise 0
   inputs: M_h2o2_b [cell] (activates), Oxidative_Stress [env] (activates)
- b4069 [cell]: level 1 if b2741 = 1 or b1334 = 1 or not (b4018 = 1) and CRP_noSUCC = 1; otherwise 0
   inputs: CRP_noSUCC [cell] (activates), b4018 [cell] (activates), b1334 [cell] (activates), b2741 [cell] (activates)
- b4079 [cell]: level 1 if b2731 = 1 and b3202 = 1 and not (M_o2_b = 1); otherwise 0
   inputs: b3202 [cell] (activates), b2731 [cell] (activates), M_o2_b [b] (activates)
- b4089 [cell]: level 1 if not (M_rib__D_b = 1); otherwise 0
   inputs: M_rib__D_b [b] (activates)
- b4090 [cell]: level 1 if not (b4089 = 1); otherwise 0
   inputs: b4089 [cell] (activates)
- b4111 [cell]: level 1 if not (b3357 = 1) and b3261 = 1 and b2741 = 1; otherwise 0
   inputs: b2741 [cell] (activates), b3261 [cell] (activates), b3357 [cell] (activates)
- b4116 [cell]: level 1 if (pH = 0 or pH = 1) and not (M_o2_b = 1) and not (Rich_Medium = 1); otherwise 0
   inputs: Rich_Medium [env] (activates), M_o2_b [b] (activates), pH [env] (activates)
- b4117 [cell]: level 1 if b4116 = 1; otherwise 0
   inputs: b4116 [cell] (activates)
- b4118 [cell]: level 1 if M_melib_b = 1 or M_melib_b = 1 and b3357 = 1; otherwise 0
   inputs: M_melib_b [b] (activates), b3357 [cell] (activates)
- b4119 [cell]: level 1 if b4118 = 1 or b4118 = 1 and b3357 = 1; otherwise 0
   inputs: b3357 [cell] (activates), b4118 [cell] (activates)
- b4120 [cell]: level 1 if b4118 = 1 or b4118 = 1 and b3357 = 1; otherwise 0
   inputs: b3357 [cell] (activates), b4118 [cell] (activates)
- b4122 [cell]: level 1 if b1334 = 1 or not (b3357 = 1) or b4124 = 1 or not (b1221 = 1); otherwise 0
   inputs: b1221 [cell] (activates), b1334 [cell] (activates), b3357 [cell] (activates), b4124 [cell] (activates)
- b4123 [cell]: level 1 if CRP_noMAN = 1 and b1334 = 1 and b4124 = 1 and not (b1221 = 1); otherwise 0
   inputs: b1334 [cell] (activates), b1221 [cell] (activates), b4124 [cell] (activates), CRP_noMAN [cell] (activates)
- b4124 [cell]: level 1 if b4125 = 1; otherwise 0
   inputs: b4125 [cell] (activates)
- b4125 [cell]: level 1 if M_succ_b = 1 or M_asp__L_b = 1 or M_fum_b = 1 or M_mal__L_b = 1; otherwise 0
   inputs: M_succ_b [b] (activates), M_asp__L_b [b] (activates), M_mal__L_b [b] (activates), M_fum_b [b] (activates)
- b4131 [cell]: level 1 if b4401 = 1 or b4133 = 1; otherwise 0
   inputs: b4133 [cell] (activates), b4401 [cell] (activates)
- b4132 [cell]: level 1 if b4401 = 1 or b4133 = 1; otherwise 0
   inputs: b4133 [cell] (activates), b4401 [cell] (activates)
- b4133 [cell]: level 1 if M_lys__L_b = 1; otherwise 0
   inputs: M_lys__L_b [b] (activates)
- b4139 [cell]: level 1 if b3357 = 1 and not (b1334 = 1) or b1334 = 1; otherwise 0
   inputs: b1334 [cell] (activates), b3357 [cell] (activates)
- b4151 [cell]: level 1 if b1334 = 1 or b4124 = 1 or not (b1221 = 1); otherwise 0
   inputs: b1334 [cell] (activates), b1221 [cell] (activates), b4124 [cell] (activates)
- b4152 [cell]: level 1 if b1334 = 1 or b4124 = 1 or not (b1221 = 1); otherwise 0
   inputs: b1334 [cell] (activates), b1221 [cell] (activates), b4124 [cell] (activates)
- b4153 [cell]: level 1 if b1334 = 1 or b4124 = 1 or not (b1221 = 1); otherwise 0
   inputs: b1334 [cell] (activates), b1221 [cell] (activates), b4124 [cell] (activates)
- b4154 [cell]: level 1 if b1334 = 1 or b4124 = 1 or not (b1221 = 1); otherwise 0
   inputs: b1334 [cell] (activates), b1221 [cell] (activates), b4124 [cell] (activates)
- b4177 [cell]: level 1 if not (b1658 = 1) or b2573 = 1; otherwise 0
   inputs: b1658 [cell] (activates), b2573 [cell] (activates)
- b4238 [cell]: level 1 if b1334 = 1; otherwise 0
   inputs: b1334 [cell] (activates)
- b4239 [cell]: level 1 if not (b4241 = 1) and b3357 = 1 or not (b4241 = 1); otherwise 0
   inputs: b3357 [cell] (activates), b4241 [cell] (activates)
- b4240 [cell]: level 1 if not (b4241 = 1) and b3357 = 1 or not (b4241 = 1); otherwise 0
   inputs: b3357 [cell] (activates), b4241 [cell] (activates)
- b4241 [cell]: level 1 if not (M_tre_b = 1); otherwise 0
   inputs: M_tre_b [b] (activates)
- b4244 [cell]: level 1 if not (M_ura_b = 1 or M_gua_b = 1); otherwise 0
   inputs: M_gua_b [b] (activates), M_ura_b [b] (activates)
- b4245 [cell]: level 1 if not (M_ura_b = 1 or M_gua_b = 1); otherwise 0
   inputs: M_gua_b [b] (activates), M_ura_b [b] (activates)
- b4254 [cell]: level 1 if not (b3237 = 1); otherwise 0
   inputs: b3237 [cell] (activates)
- b4264 [cell]: level 1 if M_idon__L_b = 1 or M_5dglcn_b = 1; otherwise 0
   inputs: M_5dglcn_b [cell] (activates), M_idon__L_b [b] (activates)
- b4265 [cell]: level 1 if b4264 = 1; otherwise 0
   inputs: b4264 [cell] (activates)
- b4266 [cell]: level 1 if b4264 = 1; otherwise 0
   inputs: b4264 [cell] (activates)
- b4267 [cell]: level 1 if b4264 = 1; otherwise 0
   inputs: b4264 [cell] (activates)
- b4321 [cell]: level 1 if b3357 = 1 and not (M_glcn_b = 1); otherwise 0
   inputs: b3357 [cell] (activates), M_glcn_b [b] (activates)
- b4322 [cell]: level 1 if not (b3094 = 1) and not (b4324 = 1); otherwise 0
   inputs: b4324 [cell] (activates), b3094 [cell] (activates)
- b4323 [cell]: level 1 if not (b3094 = 1) and not (b4324 = 1); otherwise 0
   inputs: b4324 [cell] (activates), b3094 [cell] (activates)
- b4324 [cell]: level 1 if not (R_MANAO = 2) and not (R_GUI1 = 2) and not (R_MANAO = 0) and not (R_GUI1 = 0); otherwise 0
   inputs: R_MANAO [b] (activates), R_GUI1 [b] (activates)
- b4381 [cell]: level 1 if not (b0840 = 1) or not (b0840 = 1) and b3357 = 1 and not (b3934 = 1); otherwise 0
   inputs: b3934 [cell] (activates), b0840 [cell] (activates), b3357 [cell] (activates)
- b4382 [cell]: level 1 if not (b0840 = 1 or b3934 = 1) and b3357 = 1; otherwise 0
   inputs: b3934 [cell] (activates), b0840 [cell] (activates), b3357 [cell] (activates)
- b4383 [cell]: level 1 if not (b0840 = 1) or not (b0840 = 1) and b3357 = 1 and not (b3934 = 1) or M_ins_b = 1 or M_gua_b = 1; otherwise 0
   inputs: b0840 [cell] (activates), b3934 [cell] (activates), M_ins_b [b] (activates), M_gua_b [b] (activates), b3357 [cell] (activates)
- b4384 [cell]: level 1 if not (b0840 = 1) or not (b0840 = 1) and not (b3934 = 1) or M_ins_b = 1 or M_gua_b = 1; otherwise 0
   inputs: b3934 [cell] (activates), b0840 [cell] (activates), M_gua_b [b] (activates), M_ins_b [b] (activates)
- b4390 [cell]: level 1 if high_NAD = 1; otherwise 0
   inputs: high_NAD [env] (activates)
- b4393 [cell]: level 1 if M_trp__L_b = 1; otherwise 0
   inputs: M_trp__L_b [b] (activates)
- b4396 [cell]: level 1 if dipyridyl = 1; otherwise 0
   inputs: dipyridyl [env] (activates)
- b4401 [cell]: level 1 if not (M_o2_b = 1); otherwise 0
   inputs: M_o2_b [b] (activates)
- b3357 [cell]: level 1 if CRP_noGLC = 1; otherwise 0
   inputs: CRP_noGLC [cell] (activates)
- CRP_GLCN [cell]: level 1 if M_glcn_b = 1; otherwise 0
   inputs: M_glcn_b [b] (activates)
- CRP_noARAB [cell]: level 1 if not (M_glcn_b = 1 or M_glc__D_b = 1 or M_arab__L_b = 1); otherwise 0
   inputs: M_glc__D_b [b] (activates), M_arab__L_b [b] (activates), M_glcn_b [b] (activates)
- CRP_noGL [cell]: level 1 if not (M_glcn_b = 1 or M_glc__D_b = 1 or M_arab__L_b = 1 or M_xyl__D_b = 1 or M_rib__D_b = 1 or M_mal__L_b = 1 or M_glyc_b = 1); otherwise 0
   inputs: M_glc__D_b [b] (activates), M_xyl__D_b [b] (activates), M_arab__L_b [b] (activates), M_glyc_b [b] (activates), M_glcn_b [b] (activates), M_mal__L_b [b] (activates), M_rib__D_b [b] (activates)
- CRP_noGLC [cell]: level 1 if not (M_glcn_b = 1 or M_glc__D_b = 1); otherwise 0
   inputs: M_glc__D_b [b] (activates), M_glcn_b [b] (activates)
- CRP_noGLCN [cell]: level 1 if not (M_glcn_b = 1); otherwise 0
   inputs: M_glcn_b [b] (activates)
- CRP_noMAN [cell]: level 1 if not (M_glcn_b = 1 or M_glc__D_b = 1 or M_arab__L_b = 1 or M_xyl__D_b = 1 or M_rib__D_b = 1 or M_mal__L_b = 1 or M_glyc_b = 1 or M_sbt__D_b = 1 or M_lac__D_b = 1 or M_man_b = 1); otherwise 0
   inputs: M_glc__D_b [b] (activates), M_lac__D_b [b] (activates), M_xyl__D_b [b] (activates), M_arab__L_b [b] (activates), M_glyc_b [b] (activates), M_glcn_b [b] (activates), M_mal__L_b [b] (activates), M_man_b [b] (activates), M_sbt__D_b [b] (activates), M_rib__D_b [b] (activates)
- CRP_noLAC [cell]: level 1 if not (M_glcn_b = 1 or M_glc__D_b = 1 or M_arab__L_b = 1 or M_xyl__D_b = 1 or M_rib__D_b = 1 or M_mal__L_b = 1 or M_glyc_b = 1 or M_sbt__D_b = 1 or M_lac__D_b = 1); otherwise 0
   inputs: M_glc__D_b [b] (activates), M_lac__D_b [b] (activates), M_xyl__D_b [b] (activates), M_arab__L_b [b] (activates), M_glyc_b [b] (activates), M_glcn_b [b] (activates), M_mal__L_b [b] (activates), M_sbt__D_b [b] (activates), M_rib__D_b [b] (activates)
- CRP_noGLT [cell]: level 1 if not (M_glcn_b = 1 or M_glc__D_b = 1 or M_arab__L_b = 1 or M_xyl__D_b = 1 or M_rib__D_b = 1 or M_mal__L_b = 1 or M_glyc_b = 1 or M_sbt__D_b = 1); otherwise 0
   inputs: M_glc__D_b [b] (activates), M_xyl__D_b [b] (activates), M_arab__L_b [b] (activates), M_glyc_b [b] (activates), M_glcn_b [b] (activates), M_mal__L_b [b] (activates), M_sbt__D_b [b] (activates), M_rib__D_b [b] (activates)
- CRP_noMAL [cell]: level 1 if not (M_glcn_b = 1 or M_glc__D_b = 1 or M_arab__L_b = 1 or M_xyl__D_b = 1 or M_rib__D_b = 1 or M_mal__L_b = 1); otherwise 0
   inputs: M_glc__D_b [b] (activates), M_xyl__D_b [b] (activates), M_arab__L_b [b] (activates), M_glcn_b [b] (activates), M_mal__L_b [b] (activates), M_rib__D_b [b] (activates)
- CRP_noRIB [cell]: level 1 if not (M_glcn_b = 1 or M_glc__D_b = 1 or M_arab__L_b = 1 or M_xyl__D_b = 1 or M_rib__D_b = 1); otherwise 0
   inputs: M_glc__D_b [b] (activates), M_xyl__D_b [b] (activates), M_arab__L_b [b] (activates), M_glcn_b [b] (activates), M_rib__D_b [b] (activates)
- CRP_noSUCC [cell]: level 1 if not (M_glcn_b = 1 or M_glc__D_b = 1 or M_arab__L_b = 1 or M_xyl__D_b = 1 or M_rib__D_b = 1 or M_mal__L_b = 1 or M_glyc_b = 1 or M_sbt__D_b = 1 or M_lac__D_b = 1 or M_man_b = 1 or M_succ_b = 1); otherwise 0
   inputs: M_glc__D_b [b] (activates), M_lac__D_b [b] (activates), M_succ_b [b] (activates), M_xyl__D_b [b] (activates), M_arab__L_b [b] (activates), M_glyc_b [b] (activates), M_glcn_b [b] (activates), M_mal__L_b [b] (activates), M_man_b [b] (activates), M_sbt__D_b [b] (activates), M_rib__D_b [b] (activates)
- CRP_noXYL [cell]: level 1 if not (M_glcn_b = 1 or M_glc__D_b = 1 or M_arab__L_b = 1 or M_xyl__D_b = 1); otherwise 0
   inputs: M_glc__D_b [b] (activates), M_xyl__D_b [b] (activates), M_arab__L_b [b] (activates), M_glcn_b [b] (activates)
- Surplus_FDP [cell]: level 1 if not (R_FBP = 2) and not (R_TKT2 = 2 or R_TALA = 2 or R_PGI = 2) or M_fru_b = 1; otherwise 0
   inputs: M_fru_b [b] (activates), R_PGI [b] (activates), R_TALA [b] (activates), R_TKT2 [b] (activates), R_FBP [b] (activates)
- Surplus_PYR [cell]: level 1 if not ((R_ME2 = 2 or R_ME1 = 2) and not (R_GLCpts = 2 or R_PYK = 2 or R_PFK = 2 or R_LDH_D = 0 or R_LDH_D2 = 2 or R_SUCCt2_2 = 2 or R_SUCCt2_3 = 2)); otherwise 0
   inputs: R_SUCCt2_3 [b] (activates), R_ME1 [b] (activates), R_PFK [b] (activates), R_GLCpts [b] (activates), R_LDH_D2 [b] (activates), R_PYK [b] (activates), R_ME2 [b] (activates), R_LDH_D [b] (activates), R_SUCCt2_2 [b] (activates)
- FadR2 [cell]: level 1 if not (M_ttdca_b = 1 or M_hdca_b = 1 or M_ocdca_b = 1); otherwise 0
   inputs: M_ocdca_b [b] (activates), M_hdca_b [b] (activates), M_ttdca_b [b] (activates)
- NRI_hi [cell]: level 1 if NRI_low = 1 and b3202 = 1; otherwise 0
   inputs: b3202 [cell] (activates), NRI_low [cell] (activates)
- NRI_low [cell]: level 1 if b3868 = 1 and b2553 = 1 and b0167 = 1; otherwise 0
   inputs: b0167 [cell] (activates), b2553 [cell] (activates), b3868 [cell] (activates)

This is covert2004 (SBML model, repository kthuillier/regulated-metabolic-models). (part 4 of 4)